ssc-miR-34c
Sus scrofa, miRTarBase

Content: experimentally tested microRNA to target interactions; genes are those of the organism named

Repressed targets with strong evidence (1):
- DCX (doublecortin): In situ hybridization, Luciferase reporter assay; PMID 28232790
